MNXR170227: reaction in the MetaNetX namespace

Reaction: N(6)-acyl-L-lysyl-[protein] + NAD(+) + H2O = L-lysyl-[protein] + nicotinamide + 2''-O-acyl-ADP-D-ribose
Not balanced or not checked.
Compounds:
- N(6)-acyl-L-lysyl-[protein] (MNXM1090707; rheaG:13709)
- NAD(+) (MNXM8; chebi:57540), C21H26N7O14P2, charge -1, SMILES NC(=O)C1=CC=C[N+]([C@@H]2O[C@H](COP(=O)([O-])OP(=O)([O-])OC[C@H]3O[C@@H](N4C=NC5=C4N=CN=C5N)[C@H](O)[C@@H]3O)[C@@H](O)[C@H]2O)=C1
- H2O (WATER; mnx:WATER), H2O, charge 0, SMILES [H]O[H]
- L-lysyl-[protein] (MNXM1091310; rheaG:9752)
- nicotinamide (MNXM216; chebi:17154), C6H6N2O, charge 0, SMILES NC(=O)C1=CC=CN=C1
- 2''-O-acyl-ADP-D-ribose (MNXM742157; chebi:138087), C16H20N5O15P2*, charge -2, SMILES [*]C(=O)O[C@H]1C(O)O[C@H](COP(=O)([O-])OP(=O)([O-])OC[C@H]2O[C@@H](N3C=NC4=C(N)N=CN=C43)[C@H](O)[C@@H]2O)[C@H]1O

The same reaction in each source database:
- Rhea 54172: N(6)-acyl-L-lysyl-[protein] + NAD(+) + H2O = 2''-O-acyl-ADP-D-ribose + nicotinamide + L-lysyl-[protein]
